MNXR188463: Mycolic Acid Cyclopropanation

Reaction: S-adenosyl-L-homocysteine (MNXM1102167) + Cyclopropanated alpha meroacid ACP (1 cyclopropane ring) (MNXM92223) = S-adenosyl-L-methionine (MNXM1363767) + Alpha meroacid ACP (MNXM7052)
Not balanced or not checked.
Compounds:
- S-adenosyl-L-homocysteine (MNXM1102167; chebi:57856), C14H20N6O5S, charge 0, SMILES NC1=NC=NC2=C1N=CN2[C@@H]1O[C@H](CSCC[C@H]([NH3+])C(=O)[O-])[C@@H](O)[C@H]1O
- Cyclopropanated alpha meroacid ACP (1 cyclopropane ring) (MNXM92223; biggM:meroacidcyc1ACP)
- S-adenosyl-L-methionine (MNXM1363767; chebi:59789), C15H23N6O5S, charge 1, SMILES C[S+](CC[C@H]([NH3+])C(=O)[O-])C[C@H]1O[C@@H](N2C=NC3=C2N=CN=C3N)[C@H](O)[C@@H]1O
- Alpha meroacid ACP (MNXM7052; biggM:meroacidACP)

The same reaction in each source database:
- BiGG MYC1CYC1: S-Adenosyl-L-homocysteine + H+ + Cyclopropanated alpha meroacid ACP (1 cyclopropane ring) = S-Adenosyl-L-methionine + Alpha meroacid ACP
- ModelSEED rxn10631 (Mycolic Acid Cyclopropanation; MYC1CYC1): S-Adenosyl-L-methionine + alpha meroacid ACP = S-Adenosyl-homocysteine + H+ + cyclopropanated alpha meroacid ACP (1 cyclopropane ring)
